Ortholog: Straboviridae peptidase
KEGG ortholog K26843
